Organism: Saccharomyces cerevisiae S288C
Source: YHTP2008, clusters from affinity purification and mass spectrometry

Subunits:
1. CPR6
2. HSC82
3. HSP82
4. STI1

Related known complex: Hsp90 chaperone complex

Complex: High-throughput cluster 94